# S-Carboxymethyl-L-cysteine
Organism: Homo sapiens

Receptors in cell-cell communication lists:
ESR1 (Estrogen receptor): listed by MetaLinksDB; metabolite binding; score 800